Sequestosome 1/p62: A multitasker in the regulation of malignant tumor aggression (Review)
Sequestosome 1/p62: A multitasker in the regulation of malignant tumor aggression (Review). Jinlong Tang, et al. Int J Oncol. 2021 Oct;59(4):77. PMC8425587, F4

Molecular mechanisms of SQSTM1/p62 in regulating hematological malignancy. The presence of TNF-α, del(5q) and miR-146a deletions may lead to the sustained expression of SQSTM1/p62. By interacting with TRAF-6, RIP1 and αPKCs via its TB, ZZ and PB1 domains, respectively, SQSTM1/p62 may activate the NF-κB signaling pathway, which in turn promotes SQSTM1/p62 expression. ATRA may also trigger the NF-κB signaling pathway, thereby forming a positive feedback loop with SQSTM1/p62 and NF-κB. By interacting with p38MAPK via the P38 domain, SQSTM1/p62 can function in conjunction with the activated autophagy/ubiquitin-proteasome pathway as triggered by the interaction between SQSTM1/p62 and KLF4 through the SQSTM1/p62 UBA domain, and SQSTM1/p62 can ultimately promote cell proliferation, malignant transformation and drug resistance. By contrast, SQSTM1/p62 may function as a tumor suppressor by driving the oncogene BCR-ABL into autophagosomes, and it is degraded by cathepsin B in autolysosomes. aPKC, atypical protein kinase C; PB1, Phox and Bem1p; ZZ, ZZ-type zinc finger domain; P38, P38MAPK domain; RIP1, receptor-interacting protein 1; TB, TRAF6-binding domain; UBA, ubiquitin-associated domain; KLF4, Kruppel-like factor 4; SQSTM1, sequestosome 1; TRAF6, TNF receptor-associated factor 6.

Text mining of the figure suggests these Homo sapiens genes: SQSTM1, TNF, TRAF6, KLF4
